Adverse effects of microplastics and oxidative stress-induced MAPK/Nrf2 pathway-mediated defense mechanisms in the marine copepod Paracyclopina nana
Adverse effects of microplastics and oxidative stress-induced MAPK/Nrf2 pathway-mediated defense mechanisms in the marine copepod Paracyclopina nana. Chang-Bum Jeong, et al. Sci Rep. 2017;7:41323. PMC5259799, F4

Elevation of intracellular ROS leads to activation of signal transductions mediated by p-EKR, p-P38, and subsequent Nrf2 activation. Nrf2 activation results in the induction of antioxidant genes, allowing cells to be protected against oxidative stress. Lines in black were drawn based on the result of the present study and lines in gray were drawn based on previous studies.

Possible Homo sapiens genes, matched automatically to the figure's text: MAPK10, NLRP1, MAPK13, MAPK9, MAPK8, MAPK14, MAPK1, MAPK11, MAPK3, MAPK12
